Reaction: H(+) + 10,11-dihydro-leukotriene B4 = 6,7-dihydro-12-epi-LTB4
Mass and charge balanced.
Compounds:
- H(+) (MNXM1; mnx:PROTON), H, charge 1, SMILES [H+]
- 10,11-dihydro-leukotriene B4 (MNXM734227; biggM:CE4987), C20H33O4, charge -1, SMILES CCCCC/C=C\C[C@H](O)CC/C=C/C=C\[C@H](O)CCCC(=O)[O-]
- 6,7-dihydro-12-epi-LTB4 (MNXM38446; chebi:187440), C20H34O4, charge 0, SMILES CCCCC/C=C\C[C@@H](O)/C=C/C=C/CC[C@H](O)CCCC(=O)O

The same reaction in each source database:
- BiGG: 10,11-dihydro-12-epi-leukotriene B4 = 10,11-dihydro-leukotriene B4

Names: RE3431

Source identifiers: BiGG RE3431C
MetaNetX MNXR103899
